L-arginine biosynthesis in Buchnera aphidicola subsp. Acyrthosiphon pisum (strain APS) (Acyrthosiphon pisum symbiotic bacterium)

Class: Amino-acid biosynthesis

Sub-pathway: L-ornithine from N(2)-acetyl-L-ornithine (linear)
Step 1 of 1: Acetylornithine deacetylase, gene argE (BU047), UniProt P57155, EC 3.5.1.16
  N(2)-acetyl-L-ornithine + H2O = L-ornithine + acetate [RHEA:15941]
  Cofactors: Zn(2+), Co(2+), glutathione
  Location: Cytoplasm
  Function: Catalyzes the hydrolysis of the amide bond of N(2)-acetylated L-amino acids. Cleaves the acetyl group from N-acetyl-L-ornithine to form L-ornithine, an intermediate in L-arginine biosynthesis pathway, and a branchpoint in the synthesis of polyamines.
  Evidence for the pathway: by sequence model

Sub-pathway: N(2)-acetyl-L-ornithine from L-glutamate
Step 1 of 4: Amino-acid acetyltransferase, gene argA (BU456), UniProt O66143, EC 2.3.1.1
  L-glutamate + acetyl-CoA = N-acetyl-L-glutamate + CoA + H(+) [RHEA:24292]
  Location: Cytoplasm
Step 2 of 4: Acetylglutamate kinase, gene argB (BU049), UniProt P57157, EC 2.7.2.8
  N-acetyl-L-glutamate + ATP = N-acetyl-L-glutamyl 5-phosphate + ADP [RHEA:14629]
  Location: Cytoplasm
  Evidence for the pathway: by sequence model
Step 3 of 4: N-acetyl-gamma-glutamyl-phosphate reductase, gene argC (BU048), UniProt P57156, EC 1.2.1.38
  N-acetyl-L-glutamate 5-semialdehyde + phosphate + NADP(+) = N-acetyl-L-glutamyl 5-phosphate + NADPH + H(+) [RHEA:21588]
  Location: Cytoplasm
  Evidence for the pathway: by sequence model
Step 4 of 4: Acetylornithine/succinyldiaminopimelate aminotransferase, gene argD (BU534), UniProt P57600, EC 2.6.1.11, 2.6.1.17
  N(2)-acetyl-L-ornithine + 2-oxoglutarate = N-acetyl-L-glutamate 5-semialdehyde + L-glutamate [RHEA:18049]
  N-succinyl-(2S,6S)-2,6-diaminopimelate + 2-oxoglutarate = (S)-2-succinylamino-6-oxoheptanedioate + L-glutamate [RHEA:11960]
  Cofactors: pyridoxal 5'-phosphate
  Location: Cytoplasm
  Evidence for the pathway: by sequence model

Sub-pathway: carbamoyl phosphate from bicarbonate
Step 1 of 1: Carbamoyl phosphate synthase small chain, gene carA (BU145), UniProt P57245, EC 6.3.5.5
  hydrogencarbonate + L-glutamine + 2 ATP + H2O = carbamoyl phosphate + L-glutamate + 2 ADP + phosphate + 2 H(+) [RHEA:18633]
  L-glutamine + H2O = L-glutamate + NH4(+) [RHEA:15889]
  Evidence for the pathway: by sequence model
Step 1 of 1: Carbamoyl phosphate synthase large chain, gene carB (BU144), UniProt P57244, EC 6.3.4.16, 6.3.5.5
  hydrogencarbonate + L-glutamine + 2 ATP + H2O = carbamoyl phosphate + L-glutamate + 2 ADP + phosphate + 2 H(+) [RHEA:18633]
  hydrogencarbonate + NH4(+) + 2 ATP = carbamoyl phosphate + 2 ADP + phosphate + 2 H(+) [RHEA:18029]
  Cofactors: Mg(2+), Mn(2+)
  Function: Large subunit of the glutamine-dependent carbamoyl phosphate synthetase (CPSase). CPSase catalyzes the formation of carbamoyl phosphate from the ammonia moiety of glutamine, carbonate, and phosphate donated by ATP, constituting the first step of 2 biosynthetic pathways, one leading to arginine and/or urea and the other to pyrimidine nucleotides. The large subunit (synthetase) binds the substrates ammonia (free or transferred from glutamine from the small subunit), hydrogencarbonate and ATP and carries out an ATP-coupled ligase reaction, activating hydrogencarbonate by forming carboxy phosphate which reacts with ammonia to form carbamoyl phosphate.
  Evidence for the pathway: by sequence model

Sub-pathway: L-arginine from L-ornithine and carbamoyl phosphate
Step 1 of 3: Ornithine carbamoyltransferase, gene argI (BU368), UniProt P57449, EC 2.1.3.3
  carbamoyl phosphate + L-ornithine = L-citrulline + phosphate + H(+) [RHEA:19513]
  Location: Cytoplasm
  Function: Reversibly catalyzes the transfer of the carbamoyl group from carbamoyl phosphate (CP) to the N(epsilon) atom of ornithine (ORN) to produce L-citrulline.
Step 2 of 3: Argininosuccinate synthase, gene argG (BU050), UniProt P57158, EC 6.3.4.5
  L-citrulline + L-aspartate + ATP = 2-(N(omega)-L-arginino)succinate + AMP + diphosphate + H(+) [RHEA:10932]
  Location: Cytoplasm
  Evidence for the pathway: by sequence model
Step 3 of 3: Argininosuccinate lyase, gene argH (BU051), UniProt P57159, EC 4.3.2.1
  2-(N(omega)-L-arginino)succinate = fumarate + L-arginine [RHEA:24020]
  Location: Cytoplasm
  Evidence for the pathway: by sequence model
